# Lotiglipron
KEGG drug group DG03281

## Class
- Antidiabetic agent
- DG02044  Hypoglycemic agent
- DG01493  GLP-1 receptor agonist

## Members
- D12555  Lotiglipron (USAN)
- D12735  Lotiglipron tromethamine (USAN)
